A pathway in Homo sapiens.

How the pathway is wired:
- [Mevalonate pathway] [cytosol] leads to CoQ10 [mitochondria] (dashed line)
- CoQ10 [mitochondria] leads to [OXPHOS] [mitochondria] (dashed line)
- CoQ10 [mitochondria] leads to [Pyrimidine metabolism and related disorders] [mitochondria] (dashed line)
- ETFDH [nucleus] -> ETFDH [mitochondria] (transcription/translation) (requires FAD [cytosol])
- CETF:AMP:ETFA:ETFB:FAD complex leads to MADD [cytosol] (dashed line)
- CABC1 (COQ8A) [mitochondria] leads to CABC1/ADCK3 deficiency [mitochondria] (dashed line; PMID 18319072)
- all-E-10PrP2 [mitochondria] + PHB [mitochondria] is converted to DHB [mitochondria] + PPi [mitochondria] (catalysed by COQ2 [mitochondria]; linked disease: CoQ2 deficiency; Rhea 44565)
- DHB [mitochondria] is converted to DHDB [mitochondria] (catalysed by FAD:COQ6 complex; linked disease: CoQ6 deficiency; Rhea 20362)
- DHDB [mitochondria] is converted to MHDB [mitochondria]
- MHDB [mitochondria] is converted to DMPhOH [mitochondria]
- DMPhOH [mitochondria] is converted to MDMQ10H2 [mitochondria]
- MDMQ10H2 [mitochondria] is converted to DMQ10H2 [mitochondria] (catalysed by COQ7:Fe²⁺:COQ9 complex; linked disease: CoQ9 deficiency)
- DMQ10H2 [mitochondria] is converted to DeMQ10H2 [mitochondria]
- DeMQ10H2 [mitochondria] is converted to Q10H2 [mitochondria]
- Q10H2 [mitochondria] <-> CoQ10 [mitochondria] (Rhea 61980)
- a ubiquinone [cytosol] + FADH2 [cytosol] <=> a ubiquinol [cytosol] + FAD [cytosol] (catalysed by ETFDH [mitochondria]; linked disease: MADD; Rhea 24052)
- Farnesyl-PP [cytosol] + 7 IPP [cytosol] is converted to Trans-nona prenyl-PP [cytosol] + 7 PP [cytosol] (catalysed by PDSS1 [cytosol], PDSS2 [cytosol]; linked disease: PDSS1 deficiency, PDSS2 deficiency; Rhea 55365)
- Farnesyl-PP [cytosol] + 6 IPP [cytosol] is converted to trans-deca prenyl-PP [cytosol] + 6 PP [cytosol] (catalysed by PDSS1 [cytosol], PDSS2 [cytosol]; linked disease: PDSS2 deficiency, PDSS1 deficiency; Rhea 27803)
- APTX [cytosol] leads to Ataxia oculomotor apraxia 1 (AOA1) [cytosol] (dashed line; PMID 15699391, 17242337)
- SLC52A1 [cytosol] leads to Riboflavin deficiency [cytosol] (dashed line)
- SLC52A2 leads to BVVLS2 (dashed line)
- SLC52A3 leads to BVVLS1 (dashed line)
- SLC52A3 leads to Fazio-Londe syndrome (dashed line)
- RIB -- RIB [cytosol] (catalysed by SLC52A1:SLC52A2:SLC52A3 complex; inhibited by FAD [cytosol], FMN [cytosol]; linked disease: BVVLS1, BVVLS2, Fazio-Londe syndrome, Riboflavin deficiency; Rhea 35017; PMID 20463145, 20206331, 21110228, 18632736, 24264046)
- RIB [cytosol] is converted to FMN [cytosol] (catalysed by Riboflavin kinase (RFK) [cytosol]; Rhea 14358; PMID 23116402)
- RIB [cytosol] leads to [One-carbon metabolism] [cytosol] (dashed line)
- FMN [cytosol] is converted to FAD [cytosol] (catalysed by FAD synthetase (FLAD1) [cytosol]; Rhea 17238; PMID 23116402)

Members (16): PDSS1, RFK, COQ8A, APTX, FLAD1, ETFDH, SLC52A1, SLC52A2, SLC52A3, ETFA, ETFB, COQ2, COQ6, COQ7, COQ9, PDSS2

Compounds: a ubiquinone (CHEBI:16389), FADH2 (CHEBI:58307), 6 PP (CHEBI:33019), FMN (CHEBI:58210), trans-deca prenyl-PP (CHEBI:60721), CoQ10 (CHEBI:46245), 6 IPP (CHEBI:128769), Farnesyl-PP (CHEBI:175763), AMP (CHEBI:16027), RIB (CHEBI:17015), FMN (CHEBI:17621), FAD (CHEBI:16238), FAD (CHEBI:57692), a ubiquinol (CHEBI:17976), PHB (CHEBI:30763), DHB (CHEBI:64136), all-E-10PrP2 (CHEBI:61011), PPi (CHEBI:29888), DHDB (CHEBI:50775), Q10H2 (CHEBI:64183), DMQ10H2 (CHEBI:64181), DeMQ10H2 (CHEBI:64182), MHDB (CHEBI:50776), DMPhOH (CHEBI:50774), MDMQ10H2 (CHEBI:64180), Fe²⁺ (CHEBI:29033), Trans-nona prenyl-PP (CHEBI:58391), 7 PP (CHEBI:33019), 7 IPP (CHEBI:128769)

Pathway name: Riboflavin and CoQ disorders
Homo sapiens pathway, WikiPathways WP5037
Classified as: riboflavin deficiency; primary coenzyme Q10 deficiency 4; Brown-Vialetto-Van Laere syndrome; riboflavin metabolic pathway; ubiquinone biosynthetic pathway; primary coenzyme Q10 deficiency 1; Brown-Vialetto-Van Laere syndrome 1; Fazio-Londe disease; Brown-Vialetto-Van Laere syndrome 2; primary coenzyme Q10 deficiency 3; primary coenzyme Q10 deficiency 6; primary coenzyme Q10 deficiency 2; coenzyme Q10 deficiency disease; primary coenzyme Q10 deficiency 5

Riboflavin (aka Vitamin B2) is used as molecular precursor for the formation of FAD and FMN, which are both essential cofactors in beta-oxidation, branched-chain-amino-acid catabolism and the mitochondrial electron transport of the TCA cycle.

Coenzyme Q10 (aka ubiquinone or CoQ10) functions as a electron carrier, antioxidant and influences pyrimidine metabolism directly.

This pathway was inspired by Chapter 16 (ed. 4) from the book of Blau (ISBN 3642403360 (978-3642403361)).

Linked pathways: One-carbon metabolism; Mevalonate pathway; Pyrimidine metabolism and related disorders; OXPHOS
Diagram labels: Mitochondria; Cytosol; Legend; Disease; Metabolite; Protein; Pathway
Notes on components:
- Riboflavin kinase (RFK): EC: 2.7.1.26 (according to Rhea)
- CABC1 (COQ8A): aka COQ8A, ADCK3.
- CABC1 (COQ8A): atypical kinase, substrate specificity unknown [https://www.uniprot.org/uniprot/Q8NI60]
- FMN: aka flavin mononucleotide
- trans-deca prenyl-PP: aka all-trans-decaprenyl diphosphate
- CETF: aka electron transfer flavoprotein complex
- FAD synthetase (FLAD1): aka FLAD1, EC 2.7.7.2 [https://en.wikipedia.org/wiki/FMN_adenylyltransferase]
- 6 IPP: aka isopentenyl diphosphate
- Farnesyl-PP: aka Farnesyl PyroPhosphate
- AMP: cofactor [https://en.wikipedia.org/wiki/Electron-transferring_flavoprotein]
- RIB: aka riboflavin
- FAD: aka flavin adenine dinucleotide
- FAD: cofactor [https://en.wikipedia.org/wiki/Electron-transferring_flavoprotein]
- Q10H2: aka ubiquinol-10
- Trans-nona prenyl-PP: aka all-trans-nonaprenyl diphosphate
- 7 IPP: aka isopentenyl diphosphate
Literature for components:
- CABC1 (COQ8A): PMID 25498144, 18319072
- APTX: PMID 15699391, 17242337
- FAD synthetase (FLAD1): PMID 23116402
- RIB: PMID 23116402
- FAD: PMID 23116402
- COQ2: PMID 16400613
References:
- Yonezawa A, Masuda S, Katsura T, Inui K. Identification and functional characterization of a novel human and rat riboflavin transporter, RFT1. . PMID 18632736
- Barile M et al. (2013) Biosynthesis of flavin cofactors in man: implications in health and disease. Curr Pharm Des. PMID 23116402
- Nenad Blau et al. (2014) Physician's Guide to the Diagnosis, Treatment, and Follow-Up of Inherited Metabolic Diseases Springer. ISBN 9783642403361
- Quinzii CM et al. (2005) Coenzyme Q deficiency and cerebellar ataxia associated with an aprataxin mutation. Neurology. PMID 15699391
- Yoshimatsu H, Yonezawa A, Yao Y, Sugano K, Nakagawa S, Omura T, Matsubara K. Functional involvement of RFVT3/SLC52A3 in intestinal riboflavin absorption. . PMID 24264046
- Tekle M, Turunen M, Dallner G, Chojnacki T, Swiezewska E. Investigation of coenzyme Q biosynthesis in human fibroblast and HepG2 cells. . PMID 17916383
- Green P et al. (2010) Brown-Vialetto-Van Laere syndrome, a ponto-bulbar palsy with deafness, is caused by mutations in c20orf54. Am J Hum Genet. PMID 20206331
- Quinzii C et al. (2006) A mutation in para-hydroxybenzoate-polyprenyl transferase (COQ2) causes primary coenzyme Q10 deficiency. Am J Hum Genet. PMID 16400613
- Le Ber I et al. (2007) Muscle coenzyme Q10 deficiencies in ataxia with oculomotor apraxia 1. Neurology. PMID 17242337
- Bosch AM, Abeling NG, Ijlst L, Knoester H, van der Pol WL, Stroomer AE, Wanders RJ, Visser G, Wijburg FA, Duran M, Waterham HR. Brown-Vialetto-Van Laere and Fazio Londe syndrome is associated with a riboflavin transporter defect mimicking mild MADD: a new inborn error of metabolism with potential treatment. . PMID 21110228
- Stefely JA et al. (2015) Mitochondrial ADCK3 employs an atypical protein kinase-like fold to enable coenzyme Q biosynthesis. Mol Cell. PMID 25498144
- Green P, Wiseman M, Crow YJ, Houlden H, Riphagen S, Lin JP, Raymond FL, Childs AM, Sheridan E, Edwards S, Josifova DJ. Brown-Vialetto-Van Laere syndrome, a ponto-bulbar palsy with deafness, is caused by mutations in c20orf54. . PMID 20206331
- Yao Y, Yonezawa A, Yoshimatsu H, Masuda S, Katsura T, Inui K. Identification and comparative functional characterization of a new human riboflavin transporter hRFT3 expressed in the brain. . PMID 20463145
- Bosch AM et al. (2011) Brown-Vialetto-Van Laere and Fazio Londe syndrome is associated with a riboflavin transporter defect mimicking mild MADD: a new inborn error of metabolism with potential treatment. J Inherit Metab Dis. PMID 21110228
- Forsgren M, Attersand A, Lake S, Grünler J, Swiezewska E, Dallner G, Climent I. Isolation and functional expression of human COQ2, a gene encoding a polyprenyl transferase involved in the synthesis of CoQ. . PMID 15153069
- Mollet J et al. (2008) CABC1 gene mutations cause ubiquinone deficiency with cerebellar ataxia and seizures. Am J Hum Genet. PMID 18319072